Organism: Homo sapiens
Source: HGNC, mainclass

Members (4):
EPB41, EPB41L1, EPB41L2, EPB41L3

Category: Erythrocyte membrane protein band 4.1